Data on one enzyme class from the literature (BRENDA) (part 2 of 3)
Reaction: benzaldehyde + NAD+ + H2O = benzoate + NADH + H+
Natural substrates and products in Acinetobacter calcoaceticus: benzaldehyde + NAD+ + H2O => benzoate + NADH + H+ [Chalmers 1990, Chalmers 1989]; benzaldehyde + NAD+ + H2O -> benzoate + NADH + H+ [MacKintosh 1988a, MacKintosh 1988b, Chalmers 1988, MacKintosh 1987, Livingstone 1972, Fewson 1968, Gillooly 1998]
Substrates and products in Acinetobacter calcoaceticus: 2-methylbenzaldehyde + NAD+ + H2O -> 2-methylbenzoate + NADH [Chalmers 1990]; 3-methylbenzaldehyde + NAD+ + H2O -> 3-methylbenzoate + NADH [Chalmers 1990]; 4-methylbenzaldehyde + NAD+ + H2O -> 4-methylbenzoate + NADH [Chalmers 1990]; benzaldehyde + NAD+ + H2O => benzoate + NADH + H+ (also active with NADP+, see also EC 1.2.1.7) [Chalmers 1990, Chalmers 1989]; benzaldehyde + NAD+ + H2O => benzoate + NADH + H+ [MacKintosh 1988a]; 2-hydroxybenzaldehyde + NAD+ + H2O -> 2-hydroxybenzoate + NADH + H+ (benzaldehyde dehydrogenase II) [MacKintosh 1988b]; 3-fluorobenzaldehyde + NAD+ + H2O -> 3-fluorobenzoate + NADH + H+ (benzaldehyde dehydrogenase II) [MacKintosh 1988b]; 3-hydroxybenzaldehyde + NAD+ + H2O -> 3-hydroxybenzoate + NADH + H+ (benzaldehyde dehydrogenase II) [MacKintosh 1988b]; 3-methoxybenzaldehyde + NAD+ + H2O -> 3-methoxybenzoate + NADH (benzaldehyde dehydrogenase II) [MacKintosh 1988b]; 4-fluorobenzaldehyde + NAD+ + H2O -> 4-fluorobenzoate + NADH + H+ (benzaldehyde dehydrogenase II) [MacKintosh 1988b]; 4-hydroxybenzaldehyde + NAD+ + H2O -> 4-hydroxybenzoate + NADH + H+ (benzaldehyde dehydrogenase II) [MacKintosh 1988b]; 4-methoxybenzaldehyde + NAD+ + H2O -> 4-methoxybenzoate + NADH + H+ (benzaldehyde dehydrogenase II) [MacKintosh 1988b]; benzaldehyde + NAD+ + H2O -> benzoate + NADH + H+ (benzaldehyde dehydrogenase II exhibits esterase activity with 4-nitrophenyl acetate) [MacKintosh 1988b, MacKintosh 1987]; cinnamaldehyde + NAD+ + H2O -> cinnamate + NADH + H+ (benzaldehyde dehydrogenase II) [MacKintosh 1988b]; furan-2-carboxyaldehyde + NAD+ + H2O -> furan-2-formiate + NADH (benzaldehyde dehydrogenase II) [MacKintosh 1988b]; hexan-1-al + NAD+ + H2O -> hexanoate + NADH (benzaldehyde dehydrogenase II) [MacKintosh 1988b]; octan-1-al + NAD+ + H2O -> octanoate + NADH (benzaldehyde dehydrogenase II) [MacKintosh 1988b]; perillaldehyde + NAD+ + H2O -> perillic acid + NADH (benzaldehyde dehydrogenase II) [MacKintosh 1988b]; pyridin-3-carboxyaldehyde + NAD+ + H2O -> pyridin-3-formiate + NADH (benzaldehyde dehydrogenase II) [MacKintosh 1988b]; pyridine 4-carboxyaldehyde + NAD+ + H2O -> pyridine 4-formiate + NADH (benzaldehyde dehydrogenase II) [MacKintosh 1988b]; thiophen-2-carboxaldehyde + NAD+ + H2O <=> thiophen-2-formiate + NADH [MacKintosh 1988b]; thiophen-2-carboxyaldehyde + NAD+ + H2O -> thiophen-2-formiate + NADH (benzaldehyde dehydrogenase II) [MacKintosh 1988b]; 2-bromobenzaldehyde + NAD+ + H2O -> 2-bromobenzoate + NADH [Chalmers 1989]
Substrates and products in Acinetobacter calcoaceticus: 2-fluorobenzaldehyde + NAD+ + H2O -> 2-fluorobenzoate + NADH + H+ (41% of activity with benzaldehyde) [Chalmers 1989]; 2-hydroxybenzaldehyde + NAD+ + H2O -> 2-hydroxybenzoate + NADH + H+ (39% of activity with benzaldehyde) [Chalmers 1989]; 2-methoxybenzaldehyde + NAD+ + H2O -> 2-methoxybenzoate + NADH + H+ [Chalmers 1989]; 2-methylbenzaldehyde + NAD+ + H2O -> 2-methylbenzoate + NADH (13% of activity with benzaldehyde) [Chalmers 1989]; 3,4-dihydroxybenzaldehyde + NAD+ + H2O -> 3,4-dihydroxybenzoate + NADH + H+ [Chalmers 1989]; 3-fluorobenzaldehyde + NAD+ + H2O -> 3-fluorobenzoate + NADH + H+ (98% of activity with benzaldehyde) [Chalmers 1989]; 3-hydroxybenzaldehyde + NAD+ + H2O -> 3-hydroxybenzoate + NADH + H+ (222% of activity with benzaldehyde) [Chalmers 1989]; 3-methoxy-4-hydroxybenzaldehyde + NAD+ + H2O -> 3-methoxy-4-hydroxybenzoate + NADH + H+ [Chalmers 1989]; 3-methoxybenzaldehyde + NAD+ + H2O -> 3-methoxybenzoate + NADH (235% of activity with benzaldehyde) [Chalmers 1989]; 3-methylbenzaldehyde + NAD+ + H2O -> 3-methylbenzoate + NADH (119% of activity with benzaldehyde) [Chalmers 1989]; 4-fluorobenzaldehyde + NAD+ + H2O -> 4-fluorobenzoate + NADH + H+ (210% of activity with benzaldehyde) [Chalmers 1989]; 4-hydroxybenzaldehyde + NAD+ + H2O -> 4-hydroxybenzoate + NADH + H+ [Chalmers 1989]; 4-methoxy-3-hydroxybenzaldehyde + NAD+ + H2O -> 4-methoxy-3-hydroxybenzoate + NADH + H+ [Chalmers 1989]; 4-methylbenzaldehyde + NAD+ + H2O -> 4-methylbenzoate + NADH (240% of activity with benzaldehyde) [Chalmers 1989]; benzaldehyde + NAD+ + H2O => benzoate + NADH + H+ (benzaldehyde dehydrogenase I exhibits esterase activity, approx. 2% of dehydrogenase activity) [Chalmers 1989]; hexan-1-al + NAD+ + H2O -> hexanoate + NADH [Chalmers 1989, MacKintosh 1987]; octan-1-al + NAD+ + H2O -> octanoate + NADH [Chalmers 1989, MacKintosh 1987]; perillaldehyde + NAD+ + H2O -> perillic acid + NADH [Chalmers 1989]
Cofactors in Acinetobacter calcoaceticus: NAD+ [Chalmers 1990, MacKintosh 1988a, MacKintosh 1988b, Chalmers 1989, Chalmers 1988, MacKintosh 1987, Livingstone 1972, Fewson 1968, Gillooly 1998]; NADP+ [Chalmers 1990]; NADP+ (6% activity of NAD+) [Chalmers 1989]
Metals and ions in Acinetobacter calcoaceticus: K+ (or NH4+ or Rb+ required for maximal activity, maximum activity occurs at approx. 70 mM K+) [Chalmers 1990, Chalmers 1989, Livingstone 1972]; Cs+ (benzaldehyde dehydrogenase I) [Livingstone 1972]; K+ (only dehydrogenase I of strain N.C.I.B. 8250 is activated by univalent cations) [Livingstone 1972]; Li+ (benzaldehyde dehydrogenase I) [Livingstone 1972]; Na+ (benzaldehyde dehydrogenase I) [Livingstone 1972]; NH4+ (benzaldehyde dehydrogenase I) [Livingstone 1972]; Rb+ (benzaldehyde dehydrogenase I) [Livingstone 1972]
Inhibitors (-) in Acinetobacter calcoaceticus: 2-Bromobenzaldehyde (0.1 mM, 90% inhibition, benzaldehyde dehydrogenase II) [MacKintosh 1988b]; 2-Chlorobenzaldehyde (0.1 mM, 100% inhibition, benzaldehydedehydrogenase II) [MacKintosh 1988b]; 2-Fluorobenzaldehyde (0.1 mM, 100% inhibition, benzaldehydedehydrogenase II) [MacKintosh 1988b]; 3-methylbenzaldehyde (0.1 mM, 75% inhibition, benzaldehyde dehydrogenase II) [MacKintosh 1988b]; 4-chloromercuribenzoate (0.005 mM, 50% inhibition after 270 min, benzaldehyde dehydrogenase II) [MacKintosh 1988b]; 4-Isopropylbenzaldehyde (0.01 mM, 87% inhibition, benzaldehyde dehydrogenase II) [MacKintosh 1988b]; iodoacetamide (1 mM, 50% inhibition after 210 min, benzaldehyde dehydrogenase II) [MacKintosh 1988b]; iodoacetate (10 mM, 50% inhibition after 30 min, benzaldehyde dehydrogenase II) [MacKintosh 1988b]; N-ethylmaleimide (1 mM, 50% inhibition after 160 min, benzaldehyde dehydrogenase II) [MacKintosh 1988b]; pentafluorobenzaldehyde (0.1 mM, 44% inhibition, benzaldehyde dehydrogenase II) [MacKintosh 1988b]; 4-chloromercuribenzoate (0.10 mM, 50% inhibition after less than 1 min, benzaldehyde dehydrogenase I) [Chalmers 1989]; benzaldehyde (substrate inhibition at concentrations below 0.005 mM, benzaldehyde dehydrogenase I) [Chalmers 1989]; iodoacetamide (10 mM, 50% inhibition after less than 1 min, benzaldehyde dehydrogenase I) [Chalmers 1989]; iodoacetate (10 mM, 50% inhibition after 11 min, benzaldehyde dehydrogenase I) [Chalmers 1989]; N-ethylmaleimide (10 mM, 50% inhibition after less than 1 min, benzaldehyde dehydrogenase I) [Chalmers 1989]; 4-chloromercuribenzoate [MacKintosh 1987]; benzaldehyde (inhibition at concentrations above 0.01 mM, benzaldehyde dehydrogenase II) [MacKintosh 1987]; iodoacetamide [MacKintosh 1987]; iodoacetate [MacKintosh 1987]; N-ethylmaleimide [MacKintosh 1987]; 4-chloromercuribenzoate (0.5 mM, complete inhibition) [Livingstone 1972]; N-ethylmaleimide (0.5 mM, complete inhibition) [Livingstone 1972]
KM in Acinetobacter calcoaceticus: 0.0012 mM for 3-methylbenzaldehyde [Chalmers 1990]; 0.003 mM for 4-methylbenzaldehyde [Chalmers 1990]; 0.088 mM for 2-Methylbenzaldehyde [Chalmers 1990]; 0.00057 mM for benzaldehyde [MacKintosh 1988a, MacKintosh 1988b, Chalmers 1989]; 0.079 mM for NAD+ [MacKintosh 1988a, Chalmers 1989]; 0.0015 mM for cinnamaldehyde [MacKintosh 1988b]; 0.0028 mM for 4-Fluorobenzaldehyde [MacKintosh 1988b]; 0.0039 mM for 3-Fluorobenzaldehyde [MacKintosh 1988b]; 0.0051 mM for thiophen-2-carboxaldehyde [MacKintosh 1988b]; 0.0065 mM for 3-Methoxybenzaldehyde [MacKintosh 1988b]; 0.016 mM for 4-methoxybenzaldehyde [MacKintosh 1988b]; 0.018 mM for 4-hydroxybenzaldehyde [MacKintosh 1988b]; 0.02 mM for pyridine-4-carboxaldehyde [MacKintosh 1988b]; 0.026 mM for Pyridine-3-carboxaldehyde [MacKintosh 1988b]; 0.059 mM for furan-2-carboxyaldehyde [MacKintosh 1988b]; 0.063 mM for 3-Hydroxybenzaldehyde [MacKintosh 1988b]; 0.072 mM for hexan-1-al [MacKintosh 1988b]; 0.152 mM for perillaldehyde [MacKintosh 1988b]; 0.187 mM for 2-Hydroxybenzaldehyde [MacKintosh 1988b]; 0.46 mM for octan-1-al [MacKintosh 1988b]; 11.2 mM for K+ [Chalmers 1989]; 0.00068 mM for benzaldehyde [MacKintosh 1987]
kcat in Acinetobacter calcoaceticus: 17 s-1 for perillaldehyde [MacKintosh 1988b]; 20 s-1 for 4-hydroxybenzaldehyde [MacKintosh 1988b]; 26 s-1 for cinnamaldehyde [MacKintosh 1988b]; 26 s-1 for octan-1-al [MacKintosh 1988b]; 29 s-1 for 3-Hydroxybenzaldehyde [MacKintosh 1988b]; 29 s-1 for hexan-1-al [MacKintosh 1988b]; 33 s-1 for 3-Methoxybenzaldehyde [MacKintosh 1988b]; 41 s-1 for 2-Hydroxybenzaldehyde [MacKintosh 1988b]; 41 s-1 for 3-Fluorobenzaldehyde [MacKintosh 1988b]; 46 s-1 for furan-2-carboxaldehyde [MacKintosh 1988b]; 49 s-1 for 4-methoxybenzaldehyde [MacKintosh 1988b]; 52 s-1 for thiophen-2-carboxyaldehyde [MacKintosh 1988b]; 64 s-1 for 4-Fluorobenzaldehyde [MacKintosh 1988b]; 66 s-1 for pyridine-4-carboxaldehyde [MacKintosh 1988b]; 68 s-1 for Pyridine-3-carboxaldehyde [MacKintosh 1988b]; 72 s-1 for benzaldehyde [MacKintosh 1988b]
Specific activity in Acinetobacter calcoaceticus: 79 µmol/min/mg [MacKintosh 1988a]; 25.4 µmol/min/mg [Chalmers 1989]; 0.002 µmol/min/mg (benzaldehyde dehydrogenase II and class 1 mutant activity in cell extracts of wild-type grown without inducer) [Livingstone 1972]; 0.006 µmol/min/mg (class 1 mutant enzyme activity in cell extracts of wild-type grown in the presence of 5 mM benzyl alcohol or 1 mM benzaldehyde) [Livingstone 1972]; 0.094 µmol/min/mg (class 2 mutant enzyme activity in cell extracts of wild-type grown in the presence of 1 mM benzaldehyde) [Livingstone 1972]; 0.126 µmol/min/mg (benzaldehyde dehydrogenase II activity in cell extracts of wild-type grown in the presence of 1 mM benzaldehyde) [Livingstone 1972]; 0.324 µmol/min/mg (benzaldehyde dehydrogenase II activity in cell extracts of wild-type grown in the presence of 5 mM benzyl alcohol) [Livingstone 1972]; 0.325 µmol/min/mg (class 2 mutant enzyme activity in cell extracts of wild-type grown in the presence of 5 mM benzyl alcohol) [Livingstone 1972]
Subunits in Acinetobacter calcoaceticus: tetramer [Chalmers 1990]; tetramer (4 * 55000, dehydrogenase II, SDS-PAGE) [MacKintosh 1988a, Chalmers 1988, MacKintosh 1987]; tetramer (4 * 56000, dehydrogenase I, SDS-PAGE) [Chalmers 1989, Chalmers 1988]; tetramer (4 * 51654, dehydrogenase II, deduced from nucleotide sequence, electrospray MS) [Gillooly 1998]
Molecular weight in Acinetobacter calcoaceticus: 55000 Da (4 * 55000, dehydrogenase II, SDS-PAGE) [MacKintosh 1988a, Chalmers 1988, MacKintosh 1987]; 225000 Da (dehydrogenase II, gel filtration) [MacKintosh 1988a]; 56000 Da (4 * 56000, dehydrogenase I, SDS-PAGE) [Chalmers 1989, Chalmers 1988]; 141000-219000 Da (dehydrogenase I, gel filtration with different gels) [Chalmers 1989]; 180000 Da (strain N.C.I.B. 8250, gel filtration) [Livingstone 1972]; 51654 Da (4 * 51654, dehydrogenase II, deduced from nucleotide sequence, electrospray MS) [Gillooly 1998]
pH optimum in Acinetobacter calcoaceticus: 9.5 [MacKintosh 1988a, Chalmers 1989]
Thermal stability in Acinetobacter calcoaceticus: 37 °C (half-lives: benzaldehyde dehydrogenase I, 520 min, benzaldehyde dehydrogenase II, 30 min, pH 9.18, half-life for benzaldehyde dehydrogenase II increases to 113 min at pH 8.5) [Livingstone 1972]; 37 °C [Fewson 1968]
Stability in Acinetobacter calcoaceticus: dithiothreitol stabilizes [MacKintosh 1988a, MacKintosh 1987]; MgCl2 stabilizes [MacKintosh 1988a, MacKintosh 1987]
Storage in Acinetobacter calcoaceticus: -20°C, 100 mM potassium phosphate, pH 7.5, 2 mM dithiothreitol, 1 mM EDTA, 1 mM benzamidine, 1.2 mM phenylmethanesulfonylfluoride, 40% glycerol, 3 months, 10% loss of activity [MacKintosh 1988a]
Cloning in Acinetobacter calcoaceticus: expression in Escherichia coli [Gillooly 1998]
Purification in Acinetobacter calcoaceticus: dehydrogenase II [MacKintosh 1988a, MacKintosh 1987]; dehydrogenase I [Chalmers 1989]; dehydrogenases I and II [Livingstone 1972]
Natural substrates and products in Antirrhinum majus: benzaldehyde + NAD+ + H2O -> benzoate + NADH + H+ [Long 2009]
Substrates and products in Antirrhinum majus: 3-hydroxybenzaldehyde + NAD+ + H2O -> 3-hydroxybenzoate + NADH + H+ [Long 2009]; 4-methoxybenzaldehyde + NAD+ + H2O -> 4-methoxybenzoate + NADH + H+ [Long 2009]; acetaldehyde + NAD+ + H2O -> acetate + NADH + H+ [Long 2009]; formaldehyde + NAD+ + H2O -> formate + NADH + H+ [Long 2009]; hexanal + NAD+ + H2O -> hexanoate + NADH + H+ [Long 2009]; m-anisaldehyde + NAD+ + H2O -> m-anisate + NADH + H+ [Long 2009]; phenylacetaldehyde + NAD+ + H2O -> phenylacetate + NADH + H+ [Long 2009]; propionaldehyde + NAD+ + H2O -> propionate + NADH + H+ [Long 2009]; salicylaldehyde + NAD+ + H2O -> salicylate + NADH + H+ [Long 2009]; trans-cinnamaldehyde + NAD+ + H2O -> trans-cinnamate + NADH + H+ [Long 2009]
Cofactors in Antirrhinum majus: NAD+ [Long 2009]
Inhibitors (-) in Antirrhinum majus: Disulfiram [Long 2009]
KM in Antirrhinum majus: 0.00137 mM for benzaldehyde [Long 2009]; 0.00201 mM for acetaldehyde [Long 2009]; 0.00535 mM for phenylacetaldehyde [Long 2009]
kcat in Antirrhinum majus: 0.23 s-1 for phenylacetaldehyde [Long 2009]; 0.31 s-1 for benzaldehyde [Long 2009]; 2.08 s-1 for acetaldehyde [Long 2009]
Specific activity in Antirrhinum majus: substrate 3-hydroxybenzaldehyde, relative activity 11%, benzaldehyde 100% [Long 2009]; substrate acetaldehyde, relative activity 309%, benzaldehyde 100% [Long 2009]; substrate formaldehyde, relative activity 22%, benzaldehyde 100% [Long 2009]; substrate hexanal, relative activity 50%, benzaldehyde 100% [Long 2009]; substrate m-anisaldehyde, relative activity 25%, benzaldehyde 100% [Long 2009]; substrate p-anisaldehyde, relative activity 31%, benzaldehyde 100% [Long 2009]; substrate phenylacetaldehyde, relative activity 62%, benzaldehyde 100% [Long 2009]; substrate propionaldehyde, relative activity 165%, benzaldehyde 100% [Long 2009]; substrate salicylaldehyde, relative activity 9%, benzaldehyde 100% [Long 2009]; substrate trans-cinnamaldehyde, relative activity 47%, benzaldehyde 100% [Long 2009]
Localisation in Antirrhinum majus: mitochondrion [Long 2009]
Source tissue in Antirrhinum majus: flower [Long 2009]
Subunits in Antirrhinum majus: homotetramer (4 * 54500) [Long 2009]
Molecular weight in Antirrhinum majus: 54500 Da (monomer) [Long 2009]; 232400 Da (tetramer, determined by gel filtration) [Long 2009]
pH optimum in Antirrhinum majus: 8 (activity assay) [Long 2009]
pH range in Antirrhinum majus: 6-9 [Long 2009]
Temperature optimum in Antirrhinum majus: 29 °C (activity assay) [Long 2009]
Cloning in Antirrhinum majus: into the vector pET-28a+ for expression in Escherichia coli BL21 Rosetta cells, into the pEF1-LIS binary vector for transformation of petunia flowers with Agrobacterium tumefaciens, for subcellular localization experiments in Arabidopsis protoplasts GFP fusion proteins are constructed using the vector p326-SGFP [Long 2009]
Purification in Antirrhinum majus: by affinity chromatography on Ni-NTA agarose [Long 2009]
Natural substrates and products in Pyrus pyrifolia: benzaldehyde + NAD+ + H2O -> benzoate + NADH + 2 H+ (the enzyme is involved in biphenyl phytoalexin biosynthesis. Pyrus pyrifolia cell cultures respond to yeast extract treatment by accumulating benzoate-derived biphenyl phytoalexins, namely, noraucuparin and aucuparin) [Saini 2017]
Substrates and products in Pyrus pyrifolia: 2-hydroxybenzaldehyde + NAD+ + H2O -> 2-hydroxybenzoate + NADH + 2 H+ (2% realtive activity as compared to benzaldehyde) [Saini 2017]; 3-hydroxybenzaldehyde + NAD+ + H2O -> 3-hydroxybenzoate + NADH + 2 H+ (1.5% realtive activity as compared to benzaldehyde) [Saini 2017]; 4-hydroxybenzaldehyde + NAD+ + H2O -> 4-hydroxybenzoate + NADH + 2 H+ (14.7% realtive activity as compared to benzaldehyde) [Saini 2017]; acetaldehyde + NAD+ + H2O -> acetate + NADH + 2 H+ (25.8% realtive activity as compared to benzaldehyde) [Saini 2017]; benzaldehyde + FAD + H2O -> benzoate + FADH2 (the preferred cofactor is NAD+ followed by NADP+ (82%), FAD (40%) and FMN (34%)) [Saini 2017]; benzaldehyde + FMN + H2O -> benzoate + FMNH2 (the preferred cofactor is NAD+ followed by NADP+ (82%), FAD (40%) and FMN (34%)) [Saini 2017]; benzaldehyde + NAD+ + H2O -> benzoate + NADH + 2 H+ (the preferred cofactor is NAD+ followed by NADP+ (82%), FAD (40%) and FMN (34%)) [Saini 2017]; benzaldehyde + NADP+ + H2O -> benzoate + NADPH + 2 H+ (the preferred cofactor is NAD+ followed by NADP+ (82%), FAD (40%) and FMN (34%)) [Saini 2017]; propionaldehyde + NAD+ + H2O -> propionate + NADH + 2 H+ (10% realtive activity as compared to benzaldehyde) [Saini 2017]
Cofactors in Pyrus pyrifolia: FAD (the preferred cofactor is NAD+ followed by NADP+ (82%), FAD (40%) and FMN (34%)) [Saini 2017]; FMN (the preferred cofactor is NAD+ followed by NADP+ (82%), FAD (40%) and FMN (34%)) [Saini 2017]; NAD+ (the preferred cofactor is NAD+ followed by NADP+ (82%), FAD (40%) and FMN (34%)) [Saini 2017]; NADP+ (the preferred cofactor is NAD+ followed by NADP+ (82%), FAD (40%) and FMN (34%)) [Saini 2017]
KM in Pyrus pyrifolia: 0.00052 mM for benzaldehyde (pH 9.5, 40°C) [Saini 2017]; 0.064 mM for NAD+ (pH 9.5, 40°C) [Saini 2017]
Function in Pyrus pyrifolia: metabolism (the enzyme is involved in biphenyl phytoalexin biosynthesis. Pyrus pyrifolia cell cultures respond to yeast extract treatment by accumulating benzoate-derived biphenyl phytoalexins, namely, noraucuparin and aucuparin) [Saini 2017]
pH optimum in Pyrus pyrifolia: 9.5 [Saini 2017]
Temperature optimum in Pyrus pyrifolia: 40 °C [Saini 2017]
Storage in Pyrus pyrifolia: -20°C, 24 h, significant loss in enzyme activity (70 %) upon storage of cell-free extract [Saini 2017]
Natural substrates and products in Hypericum androsaemum: benzaldehyde + NAD+ + H2O -> benzoate + NADH + H+ [Abd El-Mawla 2002]; benzaldehyde + NAD+ + H2O -> benzoate + NADH + H+ (last step in the biosynthesis of benzoic acid from cinnamic acid, a precursor of xanthones) [Abd El-Mawla 2002]
Substrates and products in Hypericum androsaemum: 2-hydroxybenzaldehyde + NAD+ + H2O -> 2-hydroxybenzoate + NADH + H+ (16% of activity with benzaldehyde) [Abd El-Mawla 2002]; 2-hydroxybenzaldehyde + NAD+ + H2O -> 2-hydroxybenzoate + NADH + H+ (16% of the activity with benzaldehyde) [Abd El-Mawla 2002]; 3-hydroxybenzaldehyde + NAD+ + H2O -> 3-hydroxybenzoate + NADH + H+ (38% of activity with benzaldehyde) [Abd El-Mawla 2002]; 3-hydroxybenzaldehyde + NAD+ + H2O -> 3-hydroxybenzoate + NADH + H+ (38% of the activity with benzaldehyde) [Abd El-Mawla 2002]; 4-hydroxybenzaldehyde + NAD+ + H2O -> 4-hydroxybenzoate + NADH + H+ (24% of activity with benzaldehyde) [Abd El-Mawla 2002]; 4-hydroxybenzaldehyde + NAD+ + H2O -> 4-hydroxybenzoate + NADH + H+ (24% of the activity with benzaldehyde) [Abd El-Mawla 2002]; benzaldehyde + NAD+ + H2O -> benzoate + NADH + H+ (best substrate) [Abd El-Mawla 2002]; benzaldehyde + NADP+ + H2O -> benzoate + NADPH (best substrate) [Abd El-Mawla 2002]
Cofactors in Hypericum androsaemum: NAD+ [Abd El-Mawla 2002]; NAD+ (preferred cofactor) [Abd El-Mawla 2002]; NADP+ (50% of the activity with NAD+) [Abd El-Mawla 2002]
Source tissue in Hypericum androsaemum: cell suspension culture (5-days-old, without or after treatment with methyl jasmonate for 6 h) [Abd El-Mawla 2002]
pH optimum in Hypericum androsaemum: 7.5 [Abd El-Mawla 2002]
Temperature optimum in Hypericum androsaemum: 30 °C [Abd El-Mawla 2002]; 35 °C [Abd El-Mawla 2002]
Natural substrates and products in Sorbus aucuparia: benzaldehyde + NAD+ + H2O -> benzoate + NADH + H+ [Gaid 2009]
Cofactors in Sorbus aucuparia: NAD+ [Gaid 2009]
Activators (+) in Sorbus aucuparia: chitosan [Gaid 2009]
Inhibitors (-) in Sorbus aucuparia: Cu2+ [Gaid 2009]; Zn2+ [Gaid 2009]
KM in Sorbus aucuparia: 0.049 mM for benzaldehyde (apparent Km value) [Gaid 2009]; 0.067 mM for NAD+ (apparent Km value) [Gaid 2009]
Specific activity in Sorbus aucuparia: 0.0006 µmol/min/mg (basal level of enzyme activity) [Gaid 2009]; 0.0022 µmol/min/mg (maximum activity in 5-day-old cell cultures 17 h after treatment with chitosan, 25 mg/l) [Gaid 2009]
pH optimum in Sorbus aucuparia: 9.5 (activity assay) [Gaid 2009]
Temperature optimum in Sorbus aucuparia: 40 °C (activity assay) [Gaid 2009]
Purification in Sorbus aucuparia: soluble proteins are extracted from elicitor-treated cell cultures [Gaid 2009]
Natural substrates and products in Rhodococcus ruber: benzaldehyde + H2O + NAD+ -> benzoate + NADH + 2 H+ [BRENDA reference 763165]
Substrates and products in Rhodococcus ruber: metabolite identification by gas chromatography mass spectrometry (GC-MS) [BRENDA reference 763165]
Cofactors in Rhodococcus ruber: NAD+ (NAD+-dependent enzyme) [BRENDA reference 763165]
KM in Rhodococcus ruber: 4.2 mM for benzaldehyde (pH 8.5, 25°C, recombinant enzyme) [BRENDA reference 763165]
Specific activity in Rhodococcus ruber: purified recombinant enzyme shows highest activity of 9.4 U/ml [BRENDA reference 763165]
Function in Rhodococcus ruber: physiological function (enzyme BZDH has the ability to degrade benzaldehyde to less toxic compounds. The BZDH is a critical enzyme for the degradation of aromatic hydrocarbons in Rhodococcus sp. The BZDH from Rhodococcus ruber strain UKMP-5M shows similar function with other aldehyde dehydrogenases) [BRENDA reference 763165]
Subunits in Rhodococcus ruber: x * 27000, recombinant enzyme, SDS-PAGE [BRENDA reference 763165]
pH optimum in Rhodococcus ruber: 8.5 (recombinant enzyme) [BRENDA reference 763165]
Temperature optimum in Rhodococcus ruber: 25 °C (recombinant enzyme) [BRENDA reference 763165]
Thermal stability in Rhodococcus ruber: 50 °C (purified recombinant enzyme, loss of 50% activity) [BRENDA reference 763165]
Cloning in Rhodococcus ruber: gene xylC, recombinant expression in Escherichia coli strain BL21(DE3) in inclusion bodies. Using higher concentration of lysozyme in lysis buffer, high speed, and long-term centrifugation reduces the protein aggregation [BRENDA reference 763165]
Purification in Rhodococcus ruber: recombinant enzyme 14fold from Escherichia coli strain BL21(DE3) by anion exchange chromatography [BRENDA reference 763165]
Natural substrates and products in Pseudomonas sp.: benzaldehyde + NAD+ + H2O -> benzoate + NADH + H+ [Kim 1999]
Substrates and products in Pseudomonas sp.: 2-chlorobenzaldehyde + NAD+ + H2O -> 2-chlorobenzoate + NADH + H+ (low activity) [Kim 1999]; 2-hydroxybenzaldehyde + NAD+ + H2O -> 2-hydroxybenzoate + NADH + H+ [Kim 1999]; 2-methylbenzaldehyde + NAD+ + H2O -> 2-methylbenzoate + NADH (low activity) [Kim 1999]; 3-chlorobenzaldehyde + NAD+ + H2O -> 3-chlorobenzoate + NADH (low activity) [Kim 1999]; 3-methylbenzaldehyde + NAD+ + H2O -> 3-methylbenzoate + NADH [Kim 1999]
Cofactors in Pseudomonas sp.: NAD+ [Kim 1999]
Subunits in Pseudomonas sp.: tetramer (4 * 54400, nucleotide sequence, SDS-PAGE) [Kim 1999]
Molecular weight in Pseudomonas sp.: 54400 Da (4 * 54400, nucleotide sequence, SDS-PAGE) [Kim 1999]
pH optimum in Pseudomonas sp.: 9-9.5 [Kim 1999]
Cloning in Pseudomonas sp.: expression in Escherichia coli [Kim 1999]
Natural substrates and products in Pseudomonas sp. DJ77: benzaldehyde + NAD+ + H2O -> benzoate + NADH + H+ [Kim 1999]
Substrates and products in Pseudomonas sp. DJ77: 2-chlorobenzaldehyde + NAD+ + H2O -> 2-chlorobenzoate + NADH + H+ (low activity) [Kim 1999]; 2-hydroxybenzaldehyde + NAD+ + H2O -> 2-hydroxybenzoate + NADH + H+ [Kim 1999]; 3-chlorobenzaldehyde + NAD+ + H2O -> 3-chlorobenzoate + NADH (low activity) [Kim 1999]; 3-methylbenzaldehyde + NAD+ + H2O -> 3-methylbenzoate + NADH [Kim 1999]
Substrates and products in Acinetobacter sp. AG1: benzaldehyde + NAD+ + H2O -> benzoate + NADH + H+ [Goettsching 2007]
Specific activity in Acinetobacter sp. AG1: 0.005 µmol/min/mg (acetate-grown cells) [Goettsching 2007]; 0.433 µmol/min/mg (benzylbenzoate-grown cells) [Goettsching 2007]
Application in Acinetobacter sp. AG1: degradation (in cells of Acinetobacter sp. AG1 isolated from the River Elbe a combined action of benzylalcohol and benzaldehyde dehydrogenase induced after growth with benzylbenzoate does produce benzoate from benzylalcohol, which is a mechanism to quantitatively eliminate the anthropogenic marker compound benzylbenzoate under aerobic conditions) [Goettsching 2007]
Natural substrates and products in Pseudomonas putida CSV86: benzaldehyde + NAD+ + H2O -> benzoate + NADH + H+ [Shrivastava 2011]
Substrates and products in Pseudomonas putida CSV86: 2-hydroxybenzaldehyde + NAD+ + H2O -> 2-hydroxybenzoate + NADH + H+ [Shrivastava 2011]; 3-hydroxybenzaldehyde + NAD+ + H2O -> 3-hydroxybenzoate + NADH + H+ [Shrivastava 2011]; enzyme has a broad substrate specificity accepting mono- and di-aromatic aldehydes but not 2-methoxy derivatives or aliphatic primary aldehydes with 1-6 carbon atoms, no activity with NADP+ or NADPH, BZDH prefers benzaldehydes having substitution either at meta- or para-positions [Shrivastava 2011]; the enzyme fails to show activity with NADP+ or NADPH and is inactive with 2-methoxybenzaldehyde, 4-hydroxybenzaldehyde, 2-chlorobenzaldehyde, and 1-naphthaldehyde [Shrivastava 2011]

Natural substrates and products in Pseudomonas putida KT 2240: benzaldehyde + NAD+ + H2O -> benzoate + NADH + H+ [Inoue 1995]
Substrates and products in Pseudomonas putida KT 2240: 3-chlorobenzaldehyde + NAD+ + H2O -> 3-chlorobenzoate + NADH [Inoue 1995]; 3-nitrobenzaldehyde + NAD+ + H2O -> 3-nitrobenzoate + NADH [Inoue 1995]; 4-carboxybenzaldehyde + NAD+ + H2O -> 4-carboxybenzoate + NADH (1650% of activity with benzaldehyde) [Inoue 1995]; benzaldehyde + NAD+ + H2O => benzoate + NADH + H+ [Inoue 1995]
Natural substrates and products in Flavobacterium sp.: benzaldehyde + NAD+ + H2O -> benzoate + NADH + H+ [Van den Tweel 1987]
Cofactors in Flavobacterium sp.: NAD+ [Van den Tweel 1987]
Specific activity in Flavobacterium sp.: 0.005 µmol/min/mg (enzyme activity in extracts of cells grown on either D-phenylglycine, L-phenylglycine, or succinate) [Van den Tweel 1987]

Enzyme: EC 1.2.1.28: benzaldehyde dehydrogenase (NAD+).
Protein in Acinetobacter calcoaceticus: studied in [Chalmers 1990, MacKintosh 1988a, MacKintosh 1988b, Chalmers 1989, MacKintosh 1987, Gillooly 1998]; benzaldehyde dehydrogenase I is induced by phenylglyoxal, benzaldehyde dehydrogenase II by benzaldehyde or benzyl alcohol [Chalmers 1988]; N.C.I.B. 8250 [Livingstone 1972]; formerly Vibrio O1 [Fewson 1968]
Protein in Antirrhinum majus: studied in [Long 2009]
Names used in Antirrhinum majus: BALDH [Long 2009]; benzaldehyde dehydrogenase [Long 2009]
Protein in Pyrus pyrifolia: studied in [Saini 2017]
Names used in Pyrus pyrifolia: benzaldehyde dehydrogenase [Saini 2017]
Protein in Hypericum androsaemum: studied in [Abd El-Mawla 2002]
Names used in Hypericum androsaemum: benzaldehyde dehydrogenase [Abd El-Mawla 2002]
Protein in Sorbus aucuparia: studied in [Gaid 2009]
Names used in Sorbus aucuparia: benzaldehyde dehydrogenase [Gaid 2009]
Protein in Rhodococcus ruber: isolated from oilcontaminated soils in Malaysia [BRENDA reference 763165]
Names used in Rhodococcus ruber: BZDH [BRENDA reference 763165]
Protein in Pseudomonas sp.: sp. DJ77 [Kim 1999]
Protein in Pseudomonas sp. DJ77: sp. DJ77 [Kim 1999]
Protein in Acinetobacter sp. AG1: studied in [Goettsching 2007]
Names used in Acinetobacter sp. AG1: benzaldehyde dehydrogenase [Goettsching 2007]
Protein in Pseudomonas putida CSV86: MTCC2445 [Shrivastava 2011]
Protein in Flavobacterium sp.: studied in [Van den Tweel 1987]

References:
[Chalmers 1990] Chalmers, R.M.; Scott, A.J.; Fewson, C.A. Purification of the benzyl alcohol dehydrogenase and benzaldehyde dehydrogenase encoded by the TOL plasmid pWW53 of Pseudomonas putida MT53 and their preliminary comparison with benzyl alcohol dehydrogenase and benzaldehyde dehydrogenases I and II from Acinetobacter calcoaceticus (1990), J. Gen. Microbiol., 136, 637-643.
[MacKintosh 1988a] MacKintosh, R.W.; Fewson, C.A. Benzyl alcohol dehydrogenase and benzaldehyde dehydrogenase II from Acinetobacter calcoaceticus. Purification and preliminary characterization (1988), Biochem. J., 250, 743-751.
[MacKintosh 1988b] MacKintosh, R.W.; Fewson, C.A. Benzyl alcohol dehydrogenase and benzaldehyde dehydrogenase II from Acinetobacter calcoaceticus. Substrate specificities and inhibition studies (1988), Biochem. J., 255, 653-661.
[Inoue 1995] Inoue, J.; Shaw, J.P.; Rekik, M.; Harayama, S. Overlapping substrate specificities of benzaldehyde dehydrogenase (the xylC gene product) and 2-hydroxymuconic semialdehyde dehydrogenase (the xylG gene product) encoded by TOL plasmid pWW0 of Pseudomonas putida (1995), J. Bacteriol., 177, 1196-1201.
[Chalmers 1989] Chalmers, R.M.; Fewson, C.A. Purification and characterization of benzaldehyde dehydrogenase I from Acinetobacter calcoaceticus [published erratum appears in Biochem J 1990 Feb 1;265(6):931] (1989), Biochem. J., 263, 913-919.
[Chalmers 1988] Chalmers, R.M.; Fewson, C.A. Quantitative immunoblotting in the study of bacterial evolution (1988), Biochem. Soc. Trans., 16, 153-154.
[Van den Tweel 1987] Van den Tweel, W.J.J.; de Bont, J.A.M. Physical and functional mapping of two cointegrate plasmids derived from RP4 and TOL plasmid pDK1 (1987), J. Gen. Microbiol., 133, 745-754.
[MacKintosh 1987] MacKintosh, R.W.; Fewson, C.A. Benzyl alcohol dehydrogenase and benzaldehyde dehydrogenase II from Acinetobacter calcoaceticus (1987), Biochem. Soc. Trans., 15, 1048-1049.
[Livingstone 1972] Livingstone, A.; Fewson, C.A.; Kennedy, S.I.T.; Zatman, L.J. Two benzaldehyde dehydrogenases in bacterium N.C.I.B. 8250. Distinguishing properties and regulation (1972), Biochem. J., 130, 927-935.
[Fewson 1968] Fewson, C.A.; Kennedy, S.I.T. Regulation of enzymes of the mandelate pathway in Bacterium NCIB 8250 (1968), Biochem. J., 106, 31P.
[Gillooly 1998] Gillooly, D.J.; Robertson, A.G.S.; Fewson, C.A.; Biochem. J. 330, 1375-1381 (1998) Molecular characterization of benzyl alcohol dehydrogenase and benzaldehyde dehydrogenase II of Acinetobacter calcoaceticus
[Kim 1999] Kim, S.J.; Hwang, S.; Kim, Y.C. DNA sequence of the phnN gene for benzaldehyde dehydrogenase from Pseudomonas sp. DJ77 and its substrate preference (1999), J. Microbiol., 37, 224-228.
[Abd El-Mawla 2002] Abd El-Mawla, A.M.A.; Beerhues, L. Benzoic acid biosynthesis in cell cultures of Hypericum androsaemum (2002), Planta, 214, 727-733.
[Goettsching 2007] Goettsching, A.; Schmidt, S. Productive degradation of the biocide benzylbenzoate by Acinetobacter sp. strain AG1 isolated from the River Elbe (2007), Res. Microbiol., 158, 251-257.
[Gaid 2009] Gaid, M.M.; Sircar, D.; Beuerle, T.; Mitra, A.; Beerhues, L. Benzaldehyde dehydrogenase from chitosan-treated Sorbus aucuparia cell cultures (2009), J. Plant Physiol., 166, 1343-1349.
[Long 2009] Long, M.C.; Nagegowda, D.A.; Kaminaga, Y.; Ho, K.K.; Kish, C.M.; Schnepp, J.; Sherman, D.; Weiner, H.; Rhodes, D.; Dudareva, N. Involvement of snapdragon benzaldehyde dehydrogenase in benzoic acid biosynthesis (2009), Plant J., 59, 256-265.
[Shrivastava 2011] Shrivastava, R.; Basu, A.; Phale, P.S. Purification and characterization of benzyl alcohol- and benzaldehyde-dehydrogenase from Pseudomonas putida CSV86 (2011), Arch. Microbiol., 193, 553-563.
[Saini 2017] Saini, S.S.; Teotia, D.; Gaid, M.; Thakur, A.; Beerhues, L.; Sircar, D. Benzaldehyde dehydrogenase-driven phytoalexin biosynthesis in elicitor-treated Pyrus pyrifolia cell cultures (2017), J. Plant Physiol., 215, 154-162 .
[BRENDA reference 763165] BRENDA reference 763165